ModelSEED biochemistry: EC 2.8.1

68 reactions.

2 S-Adenosyl-L-methionine + N-6-isopentyl adenosine-37 tRNA + Sulfurated-Sulfur-Acceptors <=> S-Adenosyl-homocysteine + L-Methionine + H+ + 5'-Deoxyadenosine + 2-methylthio-N-6-isopentyl adenosine-37 tRNA + Unsulfurated-Sulfur-Acceptors
  RXN0-5063.c, rxn26095; EC 2.8.1.-; MetaCyc RXN0-5063; not balanced as written (MI:C:-5/H:-7/O:-10/P:-2/R:-1|CI:1)
HCN + Sulfurated-Sulfur-Acceptors <=> 2 H+ + Thiocyanate + Unsulfurated-Sulfur-Acceptors
  RXN0-6359.c, rxn26377; EC 2.8.1.-; MetaCyc RXN0-6359; not balanced as written (CI:1)
H2S2O3 + Red-Thioredoxin <=> H+ + Sulfite + H2S + Ox-Thioredoxin
  RXN0-6385.c, rxn26395; EC 2.8.1.-; MetaCyc RXN0-6385
3 H+ + H2S + L-Aspartate4-semialdehyde + 2 Reduced-ferredoxins <=> H2O + Homocysteine + 2 Oxidized-ferredoxins
  unnamed reaction, rxn41427; EC 2.8.1.m; MetaCyc RXN-19380
C15812 + Adenylated-ThiS-Proteins + Donor-H2 <=> AMP + H+ + Acceptor + L-Cysteine-Desulfurases + Thiocarboxyadenylated-ThiS-Proteins
  unnamed reaction, rxn44355; EC 2.8.1.M3; MetaCyc RXN-12621, RXN-18456, RXN-18701; not balanced as written (CPDFORMERROR)
ATP + H+ + C15812 + 16S-rRNA-cytidine1402 + 2 Reduced-ferredoxins <=> PPi + AMP + L-Cysteine-Desulfurases + 2 Oxidized-ferredoxins + 2-Thiocytosine-32-In-tRNAs
  unnamed reaction, rxn45984; EC 2.8.1.M2; MetaCyc TRNA-S-TRANSFERASE-RXN; not balanced as written (MI:C:-1/N:-1/O:-1|CI:1)
HCN + H2S2O3 => H+ + Sulfite + Thiocyanate
  thiosulfate:cyanide sulfurtranserase, rxn01416; EC 2.8.1.1; KEGG R01931; MetaCyc THIOSULFATE-SULFURTRANSFERASE-RXN; BiGG CYANST, CYANSTTHSFST, CYANSTpp, THSFST, TSULST; also called Cyanide sulfurtransferase; Rhodanese; Thiosulfate Sulfurtransferase; Thiosulfate cyanide transsulfurase
HCN + H2S2O3 => H+ + Sulfite + Thiocyanate
  thiosulfate thiotransferase, rxn27322; EC 2.8.1.1; KEGG R01931; MetaCyc THIOSULFATE-SULFURTRANSFERASE-RXN; BiGG CYANST, CYANSTTHSFST, CYANSTpp, THSFST, TSULST; also called Cyanide sulfurtransferase; Rhodanese; Thiosulfate Sulfurtransferase; Thiosulfate cyanide transsulfurase; obsolete duplicate of rxn01416, rxn27323, rxn29010, rxn32295
HCN + H2S2O3 => H+ + Sulfite + Thiocyanate
  thiosulfate thiotransferase, rxn27323; EC 2.8.1.1; KEGG R01931; MetaCyc THIOSULFATE-SULFURTRANSFERASE-RXN; BiGG CYANST, CYANSTTHSFST, CYANSTpp, THSFST, TSULST; also called Cyanide sulfurtransferase; Rhodanese; Thiosulfate Sulfurtransferase; Thiosulfate cyanide transsulfurase; obsolete duplicate of rxn01416, rxn27322, rxn29010, rxn32295
HCN + H2S2O3 => H+ + Sulfite + Thiocyanate
  rhodanase, rxn29010; EC 2.8.1.1; KEGG R01931; MetaCyc THIOSULFATE-SULFURTRANSFERASE-RXN; BiGG CYANST, CYANSTTHSFST, CYANSTpp, THSFST, TSULST; also called Cyanide sulfurtransferase; Rhodanese; Thiosulfate Sulfurtransferase; Thiosulfate cyanide transsulfurase; obsolete duplicate of rxn01416, rxn27322, rxn27323, rxn32295
HCN + H2S2O3 => H+ + Sulfite + Thiocyanate
  Thiosulfate sulfurtransferase, rxn32295; EC 2.8.1.1; KEGG R01931; MetaCyc THIOSULFATE-SULFURTRANSFERASE-RXN; BiGG CYANST, CYANSTTHSFST, CYANSTpp, THSFST, TSULST; also called Cyanide sulfurtransferase; Rhodanese; Thiosulfate cyanide transsulfurase; Thiosulfate thiotransferase; obsolete duplicate of rxn01416, rxn27322, rxn27323, rxn29010
Pyruvate + H2S2O3 => Sulfite + Mercaptopyruvate
  3-Mercaptopyruvate:cyanide sulfurtransferase, rxn02229; EC 2.8.1.2; KEGG R03105
HCN + Mercaptopyruvate <=> Pyruvate + H+ + Thiocyanate
  3-mercaptopyruvate:cyanide sulfurtransferase, rxn02230; EC 2.8.1.2; KEGG R03106; MetaCyc MERCAPYSTRANS-RXN; BiGG MCPST, MCPSTr; also called 3-mercaptopyruvate sulfurtransferase; beta-mercaptopyruvate sulfurtransferase
HCN + Thioglycol <=> H+ + Ethanol + Thiocyanate
  Mercaptoethanol:cyanide sulfurtransferase, rxn03524; EC 2.8.1.2
HCN + Mercaptopyruvate <=> Pyruvate + H+ + Thiocyanate
  3-mercaptopyruvate sulfurtransferase, rxn32855; EC 2.8.1.2; KEGG R03106; MetaCyc MERCAPYSTRANS-RXN; BiGG MCPST, MCPSTr; also called 3-mercaptopyruvate:cyanide sulfurtransferase; beta-mercaptopyruvate sulfurtransferase; obsolete duplicate of rxn02230, rxn32857
HCN + Mercaptopyruvate <=> Pyruvate + H+ + Thiocyanate
  3-mercaptopyruvate sulfurtransferase, rxn32857; EC 2.8.1.2; KEGG R03106; MetaCyc MERCAPYSTRANS-RXN; BiGG MCPST, MCPSTr; also called 3-mercaptopyruvate:cyanide sulfurtransferase; beta-mercaptopyruvate sulfurtransferase; obsolete duplicate of rxn02230, rxn32855
Mercaptopyruvate + Red-Thioredoxin <=> Pyruvate + H+ + H2S + Ox-Thioredoxin
  unnamed reaction, rxn47974; EC 2.8.1.2; MetaCyc MERCAPYSTRANS-RXN
2 GSH + H2S2O3 => H+ + Sulfite + Oxidized glutathione + H2S
  Thiosulfate:thiol sulfurtransferase, rxn06060; EC 2.8.1.3; KEGG R01875; MetaCyc THIOSULFATE--THIOL-SULFURTRANSFERASE-RXN; Rhea 14505, 14506, 14507, 14508; also called glutathione-dependent thiosulfate reductase; sulfane reductase; sulfane sulfurtransferase; thiosulfate-thiol sulfurtransferase
H2S2O3 + 2 Thiols <=> H+ + Sulfite + H2S + Disulfides
  thiosulfate-thiol sulfurtransferase, rxn24684; EC 2.8.1.3; MetaCyc RXN-8202
H2S2O3 + 2 Thiols <=> H+ + Sulfite + H2S + Disulfides
  thiosulfate-thiol sulfurtransferase, rxn24685; EC 2.8.1.3; MetaCyc RXN-8202; obsolete duplicate of rxn24684
H+ + Sulfite + H2S => 2 GSH + H2S2O3
  unnamed reaction, rxn45894; EC 2.8.1.3; MetaCyc THIOSULFATE--THIOL-SULFURTRANSFERASE-RXN; not balanced as written (MI:C:-20/H:-30/N:-6/O:-12/S:-2|CI:2)
L-Cysteine + 'Activated' tRNA <=> L-Serine + tRNA containing a thionucleotide
  L-Cysteine:tRNA sulfurtransferase, rxn06532; EC 2.8.1.4; KEGG R03923; not balanced as written (CPDFORMERROR)
ATP + H+ + tRNA uridine + C15812 <=> PPi + AMP + C15811 + tRNA containing s2U
  [enzyme]-S-sulfanylcysteine:tRNA-uridine sulfurtransferase (ATP-hydrolysing), rxn14132; EC 2.8.1.4; KEGG R08700; also called [enzyme]-S-sulfanylcysteine:tRNA-uridine sulfurtransferase(ATP-hydrolysing); not balanced as written (CI:-2)
L-Cysteine + Activated-tRNA <=> L-Serine + tRNA-Containing-Thionucleotide
  transfer RNA sulfurtransferase, rxn27391; EC 2.8.1.4; MetaCyc TRNA-S-TRANSFERASE-RXN; also called L-cysteine:tRNA sulfurtransferase; RNA sulfurtransferase; ribonucleate sulfurtransferase; tRNA sulfurtransferase; not balanced as written (CPDFORMERROR)
ATP + H+ + C15812 + 16S-rRNA-uracil1498 + 2 Reduced-ferredoxins <=> PPi + AMP + 2 Oxidized-ferredoxins + Sulfur-Carrier-Proteins-ThiI + tRNA-4-thiouridine
  unnamed reaction, rxn40986; EC 2.8.1.4; MetaCyc RXN-18388; not balanced as written (MI:C:-1/N:-1/O:-1|CI:1)
H2S2O3 + DTE <=> Sulfite + H2S + Dithioerythritol disulfide
  Thiosulfate:dithioerythritol sulfurtransferase, rxn06309; EC 2.8.1.5; not balanced as written (MI:C:4/H:9/O:2/S:2|CI:-1)
H2S2O3 + Cytochrome c3 <=> Sulfite + H2S + Ferrocytochrome c3
  Thiosulfate:dithioerythritol sulfurtransferase, rxn06846; EC 2.8.1.5; not balanced as written (CPDFORMERROR)
H2S2O3 + DTE => H+ + Sulfite + H2S + Oxidized dithioerythritol
  Thiosulfate:dithioerythritol sulfurtransferase, rxn11645; EC 2.8.1.5; KEGG R05072; MetaCyc 2.8.1.5-RXN; Rhea 15121, 15122, 15123, 15124; also called TSR; thiosulfate reductase; thiosulfate-dithiol sulfurtransferase
2 S-Adenosyl-L-methionine + S + Dethiobiotin <=> 2 L-Methionine + BIOT + 2 5'-Deoxyadenosine
  2.8.1.6-RXN, rxn05927; EC 2.8.1.6, 2.8.1.6-; also called Dethiobiotin:sulfur sulfurtransferase; not balanced as written (CI:-2)
S-Adenosyl-L-methionine + S + Dethiobiotin => L-Methionine + H+ + BIOT + 5'-Deoxyadenosine
  Biotin synthase, rxn08180; EC 2.8.1.6; BiGG BTS4
2 S-Adenosyl-L-methionine + S + Dethiobiotin + 2 e- <=> 2 L-Methionine + BIOT + 2 5'-Deoxyadenosine
  dethiobiotin:sulfur sulfurtransferase, rxn14045; EC 2.8.1.6; KEGG R01078; not balanced as written (MI:R:-2|CI:-2)
2 S-Adenosyl-L-methionine + L-Cysteine + Dethiobiotin => L-Alanine + 2 L-Methionine + BIOT + 2 5'-Deoxyadenosine
  biotin synthase, rxn17731; EC 2.8.1.6; MetaCyc 2.8.1.6-RXN; also called bioB; dethiobiotin:sulfur sulfurtransferase; not balanced as written (CK|CI:-2)
2 S-Adenosyl-L-methionine [inside] + L-Cysteine [outside] + Dethiobiotin [inside] + Sulfurated-Sulfur-Acceptors [inside] <=> L-Alanine [outside] + 2 L-Methionine [inside] + BIOT [inside] + 2 5'-Deoxyadenosine [inside] + Unsulfurated-Sulfur-Acceptors [inside]
  biotin synthase, rxn17732; EC 2.8.1.6; MetaCyc 2.8.1.6-RXN; also called bioB; dethiobiotin:sulfur sulfurtransferase; not balanced as written (MI:H:-1/S:-1|CI:-2)
Dethiobiotin + Sulfurated-Sulfur-Acceptors <=> H+ + 9-mercaptodesthiobiotin + Unsulfurated-Sulfur-Acceptors
  RXN-5984.c, rxn28314; EC 2.8.1.6; not balanced as written (CI:1)
Dethiobiotin + Sulfurated-Sulfur-Acceptors <=> H+ + 9-mercaptodesthiobiotin + Unsulfurated-Sulfur-Acceptors
  RXN-5984.m, rxn28315; EC 2.8.1.6; not balanced as written (CI:1); obsolete duplicate of rxn28314
9-mercaptodesthiobiotin => 2 H+ + BIOT
  RXN-5985.c, rxn28316; EC 2.8.1.6; not balanced as written (CI:2)
9-mercaptodesthiobiotin => 2 H+ + BIOT
  RXN-5985.m, rxn28317; EC 2.8.1.6; not balanced as written (CI:2); obsolete duplicate of rxn28316
2 S-Adenosyl-L-methionine + Dethiobiotin + S-donor <=> 2 L-Methionine + 2 H+ + BIOT + 2 5'-Deoxyadenosine
  Biotin synthase, rxn32031; EC 2.8.1.6; not balanced as written (CPDFORMERROR)
Dethiobiotin + S-donor <=> 2 H+ + 9-mercaptodesthiobiotin
  RXN-5984, rxn32660; EC 2.8.1.6; not balanced as written (CPDFORMERROR)
2 S-Adenosyl-L-methionine [inside] + L-Cysteine [outside] + Dethiobiotin [inside] + Sulfurated-Sulfur-Acceptors [inside] <=> L-Alanine [outside] + 2 L-Methionine [inside] + BIOT [inside] + 2 5'-Deoxyadenosine [inside] + Unsulfurated-Sulfur-Acceptors [inside]
  2.8.1.6-RXN.v, rxn37951; EC 2.8.1.6; MetaCyc 2.8.1.6-RXN; also called bioB; biotin synthase; dethiobiotin:sulfur sulfurtransferase; not balanced as written (MI:H:-1/S:-1|CI:-2); obsolete duplicate of rxn17732
2 S-Adenosyl-L-methionine + Dethiobiotin + 2 Reduced-2Fe-2S-Ferredoxins + Sulfurated-Sulfur-Acceptors <=> 2 L-Methionine + H+ + BIOT + 2 5'-Deoxyadenosine + 2 Oxidized-2Fe-2S-Ferredoxins + Unsulfurated-Sulfur-Acceptors
  unnamed reaction, rxn46205; EC 2.8.1.6; MetaCyc 2.8.1.6-RXN; not balanced as written (CI:1)
L-Cysteine + C15811 <=> L-Alanine + C15812
  L-cysteine:[ThiI] sulfurtransferase, rxn07292; EC 2.8.1.7; KEGG R07460
H+ + L-Cysteine + Sulfur-Acceptors <=> L-Alanine + Sulfurated-Sulfur-Acceptors
  IscS, rxn23023; EC 2.8.1.7; MetaCyc RXN-12588; also called L-cysteine:acceptor sulfurtransferase; NIFS; NifS; SufS; not balanced as written (CI:-1)
L-Cysteine + ThiI-L-cysteine <=> L-Alanine + H+ + ThiI-S-sulfanylcysteine
  RXN-9787.c, rxn25837; EC 2.8.1.7; MetaCyc RXN-9787
L-Cysteine + L-Cysteine-Desulfurases <=> L-Alanine + H+ + Persulfurated-L-cysteine-desulfurases
  IscS, rxn26037; EC 2.8.1.7; MetaCyc RXN-15881, RXN-21566, RXN-22698, RXN0-308; also called L-cysteine:[enzyme cysteine] sulfurtransferase; NIFS; NifS; SufS
L-Cysteine + Carboxyadenylated-MPT-synthases <=> AMP + L-Alanine + Thiocarboxylated-MPT-synthases
  molybdopterin synthase sulfurtransferase, rxn28193; EC 2.8.1.7; also called molybdopterin synthase sulfurylase; not balanced as written (CI:-2)
L-Cysteine + L-Cysteine-Desulfurases <=> L-Alanine + H+ + Persulfurated-L-cysteine-desulfurases
  IscS, rxn28649; EC 2.8.1.7; MetaCyc RXN-15881, RXN-21566, RXN-22698, RXN0-308; also called L-cysteine:[enzyme cysteine] sulfurtransferase; NIFS; NifS; SufS; obsolete duplicate of rxn26037
L-Cysteine + C15811 <=> L-Alanine + C15812
  ATNFS1/ATNIFS1/NFS1/NIFS1 (ARABIOPSIS THALIANA NITROGEN FIXATION S HOMOLOG 1); cysteine desulfurase/ transaminase, rxn31336; EC 2.8.1.7; also called ATNFS1/ATNIFS1/NFS1/NIFS1 (ARABIOPSIS THALIANA NITROGEN FIXATION S HOMOLOG 1); cysteine desulfurase/ transaminase; not balanced as written (CPDFORMERROR)
L-Cysteine + Sulfur-Carrier-Proteins-ThiI <=> L-Alanine + Sulfurylated-ThiI
  RXN-9787.d, rxn38508; EC 2.8.1.7; not balanced as written (CPDFORMERROR)
H+ + L-Cysteine + Unsulfurated-Sulfur-Acceptors <=> L-Alanine + Sulfurated-Sulfur-Acceptors
  unnamed reaction, rxn45384; EC 2.8.1.7; MetaCyc RXN-12588; not balanced as written (CI:-1)
2 S-Adenosyl-L-methionine + 2 H2S + Protein N6-(octanoyl)lysine <=> 2 L-Methionine + 2 H+ + 2 5'-Deoxyadenosine + Protein N6-(lipoyl)lysine
  protein N6-(octanoyl)lysine:sulfur sulfurtransferase, rxn07581; EC 2.8.1.8; not balanced as written (CI:2)
2 S-Adenosyl-L-methionine + 2 S + Octanoyl-ACP <=> 2 L-Methionine + 2 5'-Deoxyadenosine + Lipoyl-ACP
  octanoyl-[acp]:sulfur sulfurtransferase, rxn07582; EC 2.8.1.8; KEGG R07768; also called LIP1 (LIPOIC ACID SYNTHASE 1); lipoic acid synthase; not balanced as written (MI:C:-11/H:-21/N:-2/O:-7/P:-1)
2 S-Adenosyl-L-methionine + 2 S + Protein N6-(octanoyl)lysine <=> 2 L-Methionine + 2 5'-Deoxyadenosine + Protein N6-(lipoyl)lysine
  protein N6-(octanoyl)lysine:sulfur sulfurtransferase, rxn14033; EC 2.8.1.8; KEGG R07767; also called LIP1 (LIPOIC ACID SYNTHASE 1); lipoic acid synthase; not balanced as written (CI:-2)
2 S-Adenosyl-L-methionine + 2 H2S + Octanoylated-domains <=> 2 L-Methionine + 2 H+ + 2 5'-Deoxyadenosine + Lipoyl-Protein-N6-lipoyllysine
  LS, rxn26483; EC 2.8.1.8; MetaCyc RXN0-949; also called LipA; lipoate synthase; lipoyl synthase; protein 6-N-(octanoyl)lysine:sulfur sulfurtransferase; not balanced as written (CI:2)
2 S-Adenosyl-L-methionine + 3 S + Protein-6-N-octanoyl-lysine <=> 2 L-Methionine + 2 5'-Deoxyadenosine + Protein-6-N-lipoyl-lysine
  Lipoyl synthase, rxn27532; EC 2.8.1.8; not balanced as written (CPDFORMERROR)
2 S-Adenosyl-L-methionine + 2 S + Protein N6-(octanoyl)lysine <=> 2 L-Methionine + 2 5'-Deoxyadenosine + Protein N6-(lipoyl)lysine
  LIP1 (LIPOIC ACID SYNTHASE 1); lipoic acid synthase, rxn31346; EC 2.8.1.8; KEGG R07767; also called LIP1 (LIPOIC ACID SYNTHASE 1); lipoic acid synthase; protein N6-(octanoyl)lysine:sulfur sulfurtransferase; not balanced as written (CI:-2); obsolete duplicate of rxn14033
2 S-Adenosyl-L-methionine + 2 S + Octanoyl-ACP <=> 2 L-Methionine + 2 5'-Deoxyadenosine + Lipoyl-ACP
  LIP1 (LIPOIC ACID SYNTHASE 1); lipoic acid synthase, rxn31347; EC 2.8.1.8; KEGG R07768; also called LIP1 (LIPOIC ACID SYNTHASE 1); lipoic acid synthase; octanoyl-[acp]:sulfur sulfurtransferase; not balanced as written (MI:C:-11/H:-21/N:-2/O:-7/P:-1); obsolete duplicate of rxn07582
2 S-Adenosyl-L-methionine + Octanoylated-Gcv-H + 2 Reduced-2Fe-2S-Ferredoxins + 2 Sulfurated-Sulfur-Acceptors <=> 2 L-Methionine + 2 H+ + 2 5'-Deoxyadenosine + 2 Oxidized-2Fe-2S-Ferredoxins + PROTEIN-LIPOYLLYSINE + 2 Unsulfurated-Sulfur-Acceptors
  unnamed reaction, rxn41513; EC 2.8.1.8; MetaCyc RXN-14950; not balanced as written (CI:2)
2 H+ + L-Cysteine + Molybdoenzyme molybdenum cofactor => H2O + L-Alanine + MoOS(OH)Dtpp-mP
  HMCS, rxn24844; EC 2.8.1.9; MetaCyc RXN-8351; also called ABA3; L-cysteine:molybdenum cofactor sulfurtransferase; MoCo sulfurase; MoCo sulfurtransferase; not balanced as written (CI:-2)
L-Cysteine + Molybdoenzyme molybdenum cofactor + Donor-H2 <=> H2O + L-Alanine + Acceptor + MoOS(OH)Dtpp-mP
  unnamed reaction, rxn48568; EC 2.8.1.9; MetaCyc RXN-21548, RXN-8351; not balanced as written (CPDFORMERROR)
1-deoxy-D-xylulose5-phosphate + Iminoglycine + Thiocarboxyadenylated-ThiS-Proteins <=> 2 H2O + H+ + 2-[(2R,5Z)-2-Carboxy-4-methylthiazol-5(2H)-ylidene]ethyl phosphate + Thi-S
  thiazole synthase, rxn27289; EC 2.8.1.10; MetaCyc THIAZOLSYN2-RXN
H+ + Carboxyadenylated-MPT-synthases + Persulfurated-L-cysteine-desulfurases <=> AMP + L-Cysteine-Desulfurases + Thiocarboxylated-MPT-synthases
  adenylyltransferase and sulfurtransferase MOCS3, rxn22934; EC 2.8.1.11; MetaCyc RXN-12473; also called Cnx5 (gene name); molybdopterin synthase sulfurtransferase; molybdopterin synthase sulfurylase; persulfurated L-cysteine desulfurase:[molybdopterin-synthase sulfur-carrier protein]-Gly-Gly sulfurtransferase; not balanced as written (CI:-2)
C15812 + Carboxyadenylated-MPT-synthases + Donor-H2 <=> AMP + H+ + Acceptor + L-Cysteine-Desulfurases + Thiocarboxylated-MPT-synthases
  unnamed reaction, rxn47008; EC 2.8.1.11; MetaCyc RXN-12473; not balanced as written (CPDFORMERROR)
H2O + Precursor Z + 2 Thiocarboxylated-MPT-synthases <=> Molybdopterin + 2 MPT-Synthases
  thiocarboxylated molybdopterin synthase:cyclic pyranopterin monophosphate sulfurtransferase, rxn24830; EC 2.8.1.12; MetaCyc RXN-8342; also called MPT synthase; molybdopterin synthase; not balanced as written (CPDFORMERROR)
H2O + Precursor Z + 2 Thiocarboxylated-MPT-synthases <=> 4 H+ + Molybdopterin + 2 Thi-S
  unnamed reaction, rxn41896; EC 2.8.1.12; MetaCyc RXN-8342; not balanced as written (MI:O:-1|CI:2)
H2O + ATP + tRNA-uridine34 + SAMP-C-Terminal-thiol <=> PPi + AMP + H+ + N-Alkylglycine + tRNA-2-thiouridine34
  unnamed reaction, rxn41177; EC 2.8.1.13; MetaCyc RXN-18693
ATP + C15812 + Donor-H2 + tRNA-containing-5-taurinomethyluridine <=> PPi + AMP + H+ + Acceptor + L-Cysteine-Desulfurases + tRNA-with-5-taurinomethyl-2-thiouridine
  unnamed reaction, rxn41889; EC 2.8.1.14; MetaCyc RXN-16821; not balanced as written (CPDFORMERROR)
H2O + ATP + Thiocarboxyadenylated-ThiS-Proteins + tRNA-containing-5Me-uridine54 <=> PPi + AMP + H+ + Thi-S + 5-Methyl-2-thiouracil54-in-tRNA
  unnamed reaction, rxn44709; EC 2.8.1.15; MetaCyc RXN-18457